Talemi2014 - Arsenic toxicity and detoxification mechanisms in yeast (BioModels BIOMD0000000547)

Organism: Saccharomyces cerevisiae
Publication: PMID 24798644
Annotated as: GO:0046685

Talemi2014 - Arsenic toxicity and detoxification mechanisms in yeast
The model implements arsenite (AsIII) transport regulation, its distribution within main cellular AsIII pools and detoxification. The intracellular As pools considered are free AsIII (AsIIIin), protein-bound AsIII (AsIIIprot), glutathione conjugated AsIII (AsGS3) and vacuolar sequestered AsIII (vAsGS3).
This model is described in the article:
Mathematical modelling of arsenic transport, distribution and detoxification processes in yeast.
Talemi SR, Jacobson T, Garla V, Navarrete C, Wagner A, Tamás MJ, Schaber J.
Mol. Microbiol. 2014 Jun; 92(6): 1343-1356
Abstract:
Arsenic has a dual role as causative and curative agent of human disease. Therefore, there is considerable interest in elucidating arsenic toxicity and detoxification mechanisms. By an ensemble modelling approach, we identified a best parsimonious mathematical model which recapitulates and predicts intracellular arsenic dynamics for different conditions and mutants, thereby providing novel insights into arsenic toxicity and detoxification mechanisms in yeast, which could partly be confirmed experimentally by dedicated experiments. Specifically, our analyses suggest that: (i) arsenic is mainly protein-bound during short-term (acute) exposure, whereas glutathione-conjugated arsenic dominates during long-term (chronic) exposure, (ii) arsenic is not stably retained, but can leave the vacuole via an export mechanism, and (iii) Fps1 is controlled by Hog1-dependent and Hog1-independent mechanisms during arsenite stress. Our results challenge glutathione depletion as a key mechanism for arsenic toxicity and instead suggest that (iv) increased glutathione biosynthesis protects the proteome against the damaging effects of arsenic and that (v) widespread protein inactivation contributes to the toxicity of this metalloid. Our work in yeast may prove useful to elucidate similar mechanisms in higher eukaryotes and have implications for the use of arsenic in medical therapy.

Compartments: Medium (size 5e-11); Cell (size 5e-14); Vac (size 2e-14); Cell-vac (size 3e-14)

Species
- AsIIIex: symbol species_6; in Medium; initial 5e-09; fixed; CHEBI:29242; GO:0005576
- Ycf1: symbol species_5; in Cell; initial 6.5755e-16; UniProt P39109 YCF1
- Hog1PP: symbol species_10; in Cell; initial 5.12422e-17; UniProt P32485 HOG1
- Hog1: symbol species_9; in Cell; initial 8.29876e-15; UniProt P32485 HOG1
- Fps1P: symbol species_15; in Cell; initial 1.41559e-15; UniProt P23900 FPS1
- Fps1: symbol species_11; in Cell; initial 8.4414e-17; UniProt P23900 FPS1
- Acr3: symbol species_14; in Cell; initial 1.58019e-17; UniProt Q06598 ARR3
- vAsGS3: symbol species_4; in Vac; initial 3.31525e-12; CHEBI:29242; GO:0044437
- AsGS3: symbol species_3; in Cell-vac; initial 2.08447e-11; CHEBI:29242
- AsIIIin: symbol species_1; in Cell-vac; initial 3.94647e-13; CHEBI:29242; GO:0005622
- AsIIIProt: symbol species_2; in Cell-vac; initial 5.29106e-12; CHEBI:29242; CHEBI:36080
- GSH: symbol species_7; in Cell-vac; initial 4.8e-11; CHEBI:16856

Reactions
1. v1: AsIIIex <=> AsIIIin
   modifiers: Fps1, AsIIIex, AsIIIin
   rate = function_1(compartment_3, species_11 / compartment_3, parameter_33, species_6 / compartment_2, species_1 / compartment_4)
2. v4: Hog1 => Hog1PP
   modifiers: AsIIIin (raises the rate), Hog1
   rate = compartment_3 * function_3(species_9 / compartment_3, species_1 / compartment_4, parameter_26, parameter_28)
3. v5: Hog1PP => Hog1
   modifier: Hog1PP
   rate = parameter_27 * species_10
4. v7: Fps1P => Fps1
   modifier: Fps1P
   rate = parameter_32 * species_15
5. v2: AsIIIin => AsIIIProt
   modifier: AsIIIin
   rate = parameter_41 * species_1
6. v3: AsIIIProt => AsIIIin
   modifier: AsIIIProt
   rate = parameter_42 * species_2
7. v8: AsIIIin + GSH => AsGS3
   modifiers: AsIIIin, GSH
   rate = compartment_4 * function_2(parameter_39, parameter_22, species_1 / compartment_4, species_7 / compartment_4)
8. v10: AsGS3 => vAsGS3
   modifiers: Ycf1, AsGS3
   rate = function_4(parameter_38, species_5 / compartment_3, parameter_36, compartment_1, species_3 / compartment_4)
9. v12: (nothing) => Acr3
   modifiers: AsIIIin (raises the rate)
   rate = compartment_3 * function_7(species_1 / compartment_4, parameter_2, parameter_25)
10. v13: Acr3 => (nothing)
   modifier: Acr3
   rate = parameter_43 * species_14
11. v14: AsIIIin => AsIIIex
   modifiers: Acr3, AsIIIin
   rate = function_5(compartment_3, species_14 / compartment_3, parameter_34, species_1 / compartment_4, parameter_35)
12. v6: Fps1 => Fps1P
   modifiers: AsIIIin (raises the rate), Hog1PP (raises the rate), Fps1
   rate = compartment_3 * function_6(species_11 / compartment_3, parameter_29, species_1 / compartment_4, species_10 / compartment_3, parameter_30, parameter_31)
13. v9: AsGS3 => AsIIIin + GSH
   modifier: AsGS3
   rate = parameter_40 * species_3
14. v11: vAsGS3 => AsGS3
   modifier: vAsGS3
   rate = function_8(compartment_1, parameter_37, species_4 / compartment_1)

Rules and equations
- parameter_10 = (species_1 / compartment_4 + species_2 / compartment_4 + species_3 / compartment_4) * Compartment_3 * parameter_11 * 10^9 + species_4 / compartment_1 * Compartment_2 * parameter_11 * 10^9
- parameter_13 = species_1 / compartment_4 * Compartment_3 * parameter_11 * 10^9
- parameter_14 = species_2 / compartment_4 * Compartment_3 * parameter_11 * 10^9
- parameter_15 = species_3 / compartment_4 * Compartment_3 * parameter_11 * 10^9
- species_6 = {parameter_5 if time < parameter_7; otherwise {(parameter_5 + parameter_6) * exp((parameter_8 - time) / parameter_9) if time > parameter_8; otherwise parameter_5 + parameter_6 * (1 - exp((parameter_7 - time) / parameter_9))}} * compartment_2
- parameter_16 = species_4 / compartment_1 * Compartment_2 * parameter_11 * 10^9
- parameter_18 = 100 * species_15 / compartment_3 / ModelValue_13
- parameter_2 = parameter_43 * Metabolite_6 / Metabolite_9
- parameter_3 = {parameter_33 * Metabolite_5 * (Metabolite_0 - Metabolite_9) / (Metabolite_6 * Metabolite_9) if parameter_25 > 0; otherwise 0}
- parameter_12 = species_9 / compartment_3 + species_10 / compartment_3
- parameter_17 = 100 * species_10 / compartment_3 / parameter_12
- parameter_22 = {1 if ModelValue_22 > 0; otherwise 0.2175}
- Asngpermil_ex = species_6 / compartment_2 * compartment_3 * parameter_11 * 10^9

Functions
- function_3(S, M, k, ko) = k * ko * M * S
- function_7(M, k, ko) = k * ko * M
- function_6(Substrate, k, Mod1, Mod, k1, kb) = Substrate * (k * Mod1 + k1 * Mod + kb)
- function_2(k, ko, sub, sub2) = k * ko * sub * sub2
- function_1(V, Mod, k, Ex, In) = (36 * pi)^(1 / 3) * V^(2 / 3) * Mod * k * (Ex - In)
- function_8(V, k, Sub) = (36 * pi)^(1 / 3) * V^(2 / 3) * k * Sub
- function_4(ko, Mod, k, V, Sub) = ko * Mod * k * (36 * pi)^(1 / 3) * V^(2 / 3) * Sub
- function_5(V, Mod, Vmax, Sub, Km) = (36 * pi)^(1 / 3) * V^(2 / 3) * Mod * Vmax * Sub / (Km + Sub)

Parameters
parameter_5 (AsIIIex_initial) = 100; parameter_6 (AsIIIex_shock) = 1000; parameter_7 (AsIIIex_t1) = 0; parameter_8 (AsIIex_t2) = 3600; parameter_9 (AsIIIex_tm) = 30; parameter_11 (Asmolweight) = 74.9216; parameter_1 (Fps1PPmax) = 0.0299643; parameter_4 (D_AsIIIin_initial ) = 13.1549; parameter_19 (GSH_wt) = 1600; parameter_20 (GSH_Acr3Hog1D) = 5.99924; parameter_21 (GSH_Acr3) = 2.82037; parameter_23 (ko-8) = 1
parameter_24 (Ycf1_increase) = 20; parameter_25 (v12_ko) = 1; parameter_26 (v4_k) = 0.0757274; parameter_27 (v5_k1) = 161.334; parameter_28 (v4_ko) = 1; parameter_29 (v6_k) = 0.000257134; parameter_30 (v6_k1) = 1102.15; parameter_31 (v6_kb) = 0.0730991; parameter_32 (v7_k1) = 0.0719168; parameter_33 (v1_k) = 0.00215551; parameter_34 (v14_Vmax) = 1; parameter_35 (v14_Km) = 5.16159e-06
parameter_36 (v10_k) = 3.49703e-06; parameter_37 (v11_k) = 1.92773e-07; parameter_38 (v10_ko) = 1; parameter_39 (v8_k) = 0.202797; parameter_40 (v9_k1) = 6.1432; parameter_41 (v2_k1) = 0.00880734; parameter_42 (v3_k1) = 0.000656918; parameter_43 (v13_k1) = 9.01422e-13; Compartment_3 (Initial for Cell-vac) = 3e-14; Metabolite_9 (Initial for AsIIIin) = 13.1549; Metabolite_6 (Initial for Acr3) = 0.000316038; Metabolite_5 (Initial for Fps1) = 0.00168828
Metabolite_0 (Initial for AsIIIex) = 100; Compartment_2 (Initial for Vac) = 2e-14; ModelValue_13 (Initial for Fps1PPmax) = 0.0299643; ModelValue_22 (Initial for ko-8) = 1

Initial assignments
- compartment_1 = 0.4 * compartment_3
- compartment_4 = 0.6 * compartment_3
- species_5 = {0.013151 if parameter_25 > 0; otherwise 0.013151 * parameter_24} * compartment_3
- species_10 = {species_9 / compartment_3 * species_1 / compartment_4 * parameter_26 / parameter_27 if parameter_28 > 0; otherwise 0} * compartment_3
- species_9 = {0.167 / (species_1 / compartment_4 * parameter_26 / parameter_27 + 1) if parameter_28 > 0; otherwise 0.167} * compartment_3
- species_15 = species_11 / compartment_3 * (parameter_29 * species_1 / compartment_4 + parameter_30 * species_10 / compartment_3 + parameter_31) / parameter_32 * compartment_3
- species_11 = 0.03 / ((parameter_29 * species_1 / compartment_4 + parameter_30 * species_10 / compartment_3 + parameter_31) / parameter_32 + 1) * compartment_3
- species_14 = {species_11 / compartment_3 * parameter_33 * (species_6 / compartment_2 - species_1 / compartment_4) / (parameter_34 * species_1 / compartment_4 / (parameter_35 + species_1 / compartment_4)) if parameter_25 > 0; otherwise 0} * compartment_3
- species_4 = {parameter_36 * species_5 / compartment_3 * species_3 / compartment_4 / parameter_37 if parameter_38 > 0; otherwise 0} * compartment_1
- species_3 = parameter_39 * parameter_22 * species_1 / compartment_4 * species_7 / compartment_4 / parameter_40 * compartment_4
- species_1 = {parameter_4 if parameter_25 > 0; otherwise 100} * compartment_4
- species_2 = parameter_41 * species_1 / compartment_4 / parameter_42 * compartment_4
- species_7 = {parameter_19 * parameter_22 if parameter_25 > 0; otherwise {parameter_19 * parameter_21 if parameter_28 > 0; otherwise parameter_19 * parameter_20}} * compartment_4
- Compartment_3 = compartment_4
- Metabolite_9 = species_1
- Metabolite_6 = species_14
- Metabolite_5 = species_11
- Metabolite_0 = species_6
- Compartment_2 = compartment_1
- ModelValue_13 = parameter_1
- ModelValue_22 = parameter_23